Target: GBP2
Organism: Homo sapiens
Identifier: P32456
Protein name: Guanylate-binding protein 2

Regulation collected from pathway and interaction resources:
AR (Androgen receptor) regulates transcription of GBP2 [HTRIdb; PMID 20610535]
FOXO3 (Forkhead box protein O3) induces transcription of GBP2 [TFactS; PMID 18239069]
FOXP3 (Forkhead box protein P3) regulates transcription of GBP2 [HTRIdb; PMID 20554955]
STAT1 (Signal transducer and activator of transcription 1-alpha/beta) induces transcription of GBP2 [ARACNe-GTEx, ExTRI, PAZAR, TFactS, DoRothEA confidence D; PMID 17293456]
hsa-miR-221 targets the mRNA of GBP2 [miRTarBase; PMID 38450521]
Binding partners, no direction known: BTBD2 [HPRD, SPIKE; PMID 16169070]; FXR1 [HPRD, SPIKE; PMID 16169070]; GBP1 [HINT, IntAct; PMID 21151871, 33961781]; GBP3 [HINT, IntAct; PMID 21151871, 33961781]; HSPE1 [HPRD, SPIKE; PMID 16169070]; KLHL20 [HPRD, SPIKE; PMID 16169070]; LSM2 [HPRD, SPIKE; PMID 16169070]; MAGI1 [HPRD, SPIKE; PMID 16169070]; PAFAH1B3 [HPRD, SPIKE; PMID 16169070]; PPP1R8 [HPRD, SPIKE; PMID 16169070]; SAT1 [HPRD, SPIKE; PMID 16169070]; SEPHS1 [HPRD, SPIKE; PMID 16169070]; SERPINB9 [HPRD, SPIKE; PMID 16169070]; TFG [HPRD, SPIKE; PMID 16169070]

Intercellular roles and location: intracellular, transmembrane